Pathway figure: Dual regulation of osteoclastogenesis and osteogenesis for osteoporosis therapy by iron oxide hydroxyapatite core/shell nanocomposites
Paper: PMC8382288
Possible Homo sapiens genes, matched automatically to the figure's text: TRAF6, NFATC1, MSC, BMP2, BMP6, SMAD6, SMAD7
